Flavonoid biosynthesis in Verbena hybrida (Garden vervain) (Verbena hortensis)

Class: Secondary metabolite biosynthesis

Member: Chalcone--flavanone isomerase, gene CHI, UniProt Q2PF16, EC 5.5.1.6
  a chalcone = a flavanone.
